Measured equilibrium constants and enthalpies of enzyme-catalysed reactions
indole-3-lactate(aq) + NAD(aq) = indole-3-pyruvate(aq) + NADH(aq)
  Jean M.; DeMoss R.D.; Can. J. Microbiol.; 14 429 (1968). Method: spectrophotometry. Buffer: potassium phosphate.
  - K' 630, T 310.15 K, pH 7, rating C

Thermodynamics of the reactions of indolelactate dehydrogenase (EC 1.1.1.110), NIST TECRDB.